MNXR187531: reaction in the MetaNetX namespace

Reaction: alpha-D-galactose 6-phosphate (MNXM1103987) [side 1] + Protein-Histidines (MNXM680853) [side 1] = aldehydo-D-galactose (MNXM162496) [side 2] + 3 H(+) (MNXM1) [side 1] + N(pros)-phospho-L-histidine residue (MNXM726468) [side 1]
Mass and charge balanced. Transport between compartments.
Compounds:
- alpha-D-galactose 6-phosphate (MNXM1103987; chebi:47944), C6H13O9P, charge 0, SMILES O=P(O)(O)OC[C@H]1O[C@H](O)[C@H](O)[C@@H](O)[C@H]1O
- Protein-Histidines (MNXM680853; seedM:cpd27934), C6H8N3O*2, charge 1, SMILES [*][NH2+][C@@H](CC1=CNC=N1)C([*])=O
- aldehydo-D-galactose (MNXM162496; chebi:17118), C6H12O6, charge 0, SMILES O=C[C@H](O)[C@@H](O)[C@@H](O)[C@H](O)CO
- H(+) (MNXM1; mnx:PROTON), H, charge 1, SMILES [H+]
- N(pros)-phospho-L-histidine residue (MNXM726468; chebi:64837), C6H6N3O4P*2, charge -2, SMILES [*]N[C@@H](CC1=CN=CN1P(=O)([O-])[O-])C([*])=O

The same reaction in each source database:
- ModelSEED rxn47590: D-Galactose [outside] + PTSH-PHOSPHORYLATED [inside] = 6-Phospho-D-galactose [inside] + Protein-Histidines [inside]
